Organism: Staphylococcus epidermidis ATCC 12228
Source: RegPrecise 3
Regulator type: Transcription factor
Regulation mode: activator
Size: 1 genes in 1 operons
Method: comparative genomics reconstruction; positions are relative to the first gene's start codon

Regulated operons:
Operon glvC
  Site: TGAAAATATTTTCTTTATATGAAAA at -181 (score 7.6)
  glvC (SE1897): maltose-specific PTS system, IIBC component

Regulon: GlvR regulon
Biological process: Maltose utilization
Effector: Maltose-6-phosphate
Regulator family: RpiR
Regulator locus tag: SE1898
Regulog: GlvR - Staphylococcaceae
